CASR (calcium-sensing receptor)
Signalling relations curated in SPIKE. Organism: Homo sapiens.

- Member of: GLUTAMATE receptors (family)
- Upstream: MIR31 inhibits (-) CASR. lacZ activity assay [Liu 2010, PMID 20145132]